Curated chemical-gene interactions, Comparative Toxicogenomics Database
Organism: Homo sapiens

Effects on cell and tissue processes:
- [[CYP2E1 protein affects the susceptibility to Ethanol] which affects lipid catabolic process] which affects the oxidation of the compound, in Hep G2 Cells (PMID 33017621)
- erastin affects the reaction [FXN protein affects the reaction [[[CYP2E1 protein affects the susceptibility to Ethanol] which affects lipid catabolic process] which affects the oxidation of the compound]], in Hep G2 Cells (PMID 33017621)
- FXN protein affects the reaction [[[CYP2E1 protein affects the susceptibility to Ethanol] which affects lipid catabolic process] which affects the oxidation of the compound], in Hep G2 Cells (PMID 33017621)
- Arsenic Trioxide promotes the reaction [[[TVB-3664 co-treated with trametinib] results in increased lipid oxidation] which results in increased oxidation of the compound], in Melanocytes, Cell Line, Tumor (PMID 37072838)
- [[TVB-3664 co-treated with trametinib] results in increased lipid oxidation] which results in increased oxidation of the compound, in Melanocytes, Cell Line, Tumor (PMID 37072838)

Compound: C11-BODIPY(581-591) (MeSH C120421)
